htt (ZFIN:ZDB-GENE-990415-131)
Organism: Danio rerio
Type: Gene Ontology causal activity model

Annotated activities:
- htt acts causally upstream of or within cartilage development [mutant phenotype: PMID 19797250]
- htt acts causally upstream of or within regulation of cell-cell adhesion mediated by cadherin [mutant phenotype: PMID 22466506]
- htt acts causally upstream of or within olfactory placode development [mutant phenotype: PMID 19797250]
- htt acts causally upstream of or within embryonic viscerocranium morphogenesis [mutant phenotype: PMID 19451134]
- htt acts causally upstream of or within neural tube formation [mutant phenotype: PMID 22466506]
- htt acts causally upstream of or within neuromast development [mutant phenotype: PMID 19797250]
- htt acts causally upstream of or within central nervous system neuron development [mutant phenotype: PMID 19797250]
- htt acts causally upstream of or within intracellular iron ion homeostasis [mutant phenotype: PMID 17567778]
- htt acts causally upstream of or within anterior neural plate formation [mutant phenotype: PMID 19797250]
- htt acts causally upstream of or within positive regulation of brain-derived neurotrophic factor receptor signaling pathway [mutant phenotype: PMID 19797250]